ebselen
organism not stated, Comparative Toxicogenomics Database, MeSH C042986

Interactions in context:
- [ebselen results in decreased abundance of Reactive Oxygen Species] inhibits the reaction [SOD2 protein results in increased activity of MMP2 protein] (PMID 11929863)

Effects on cell and tissue processes:
- ebselen results in decreased membrane lipid catabolic process (PMID 1713672)
